References for The Amyloid β-Protein Peptide (AβPP) Family (TC 1.C.50)
============================================================

Abd-Elrahman, K.S., A. Albaker, J.M. de Souza, F.M. Ribeiro, M.G. Schlossmacher, M. Tiberi, A. Hamilton, and S.S.G. Ferguson. (2020). Aβ oligomers induce pathophysiological mGluR5 signaling in Alzheimer's disease model mice in a sex-selective manner. Sci Signal 13:.
Allen, P.B., and D.T. Chiu. (2008). Alzheimer's disease protein Abeta(1-42) does not disrupt isolated synaptic vesicles. Biochim. Biophys. Acta. 1782: 326-334.
Arispe, N. (2004). Architecture of the Alzheimer's A beta P ion channel pore. J. Membr. Biol. 197: 33-48.
Barrett, P.J., Y. Song, W.D. Van Horn, E.J. Hustedt, J.M. Schafer, A. Hadziselimovic, A.J. Beel, and C.R. Sanders. (2012). The amyloid precursor protein has a flexible transmembrane domain and binds cholesterol. Science 336: 1168-1171.
Bode, D.C., M.D. Baker, and J.H. Viles. (2016). Ion Channel Formation by Amyloid-β42 Oligomers but not Amyloid-β40 in Cellular Membranes. J. Biol. Chem. [Epub: Ahead of Print]
Canu, N., I. Pagano, L.R. La Rosa, M. Pellegrino, M.T. Ciotti, D. Mercanti, F. Moretti, V. Sposato, V. Triaca, C. Petrella, I.N. Maruyama, A. Levi, and P. Calissano. (2017). Association of TrkA and APP Is Promoted by NGF and Reduced by Cell Death-Promoting Agents. Front Mol Neurosci 10: 15.
Demuro, A., M. Smith, and I. Parker. (2011). Single-channel Ca2+ imaging implicates Aβ1-42 amyloid pores in Alzheimer's disease pathology. J. Cell Biol. 195: 515-524.
Di Scala C., Chahinian H., Yahi N., Garmy N. and Fantini J. (2014). Interaction of Alzheimer's beta-amyloid peptides with cholesterol: mechanistic insights into amyloid pore formation. Biochemistry. 53(28):4489-502.
Giuffrida, M.L., M.F. Tomasello, G. Pandini, F. Caraci, G. Battaglia, C. Busceti, P. Di Pietro, G. Pappalardo, F. Attanasio, S. Chiechio, S. Bagnoli, B. Nacmias, S. Sorbi, R. Vigneri, E. Rizzarelli, F. Nicoletti, and A. Copani. (2015). Monomeric ß-amyloid interacts with type-1 insulin-like growth factor receptors to provide energy supply to neurons. Front Cell Neurosci 9: 297.
Hassan, M., S. Shahzadi, H. Raza, M.A. Abbasi, H. Alashwal, N. Zaki, A.A. Moustafa, and S.Y. Seo. (2019). Computational investigation of mechanistic insights of Aβ42 interactions against extracellular domain of nAChRα7 in Alzheimer''s disease. Int J. Neurosci. 129: 666-680.
Jang, H., F.T. Arce, S. Ramachandran, R. Capone, R. Azimova, B.L. Kagan, R. Nussinov, and R. Lal. (2010). Truncated β-amyloid peptide channels provide an alternative mechanism for Alzheimer's Disease and Down syndrome. Proc. Natl. Acad. Sci. USA 107: 6538-6543.
Jang, H., J. Zheng, and R. Nussinov. (2007). Models of β-amyloid ion channels in the membrane suggest that channel formation in the bilayer is a dynamic process. Biophys. J. 93: 1938-1949.
Jin, B., J.A. Capra, P. Benchek, N. Wheeler, A.C. Naj, K.L. Hamilton-Nelson, J.J. Farrell, Y.Y. Leung, B. Kunkle, B. Vadarajan, G.D. Schellenberg, R. Mayeux, L.S. Wang, L.A. Farrer, M.A. Pericak-Vance, E.R. Martin, J.L. Haines, D.C. Crawford, and W.S. Bush. (2022). An association test of the spatial distribution of rare missense variants within protein structures identifies Alzheimer''s disease-related patterns. Genome Res 32: 778-790.
Karkisaval, A.G., R. Hassan, A. Nguyen, B. Balster, F. Abedin, R. Lal, and S.A. Tatulian. (2024). The structure of tyrosine-10 favors ionic conductance of Alzheimer''s disease-associated full-length amyloid-β channels. Nat Commun 15: 1296.
Kim, M., J. Son, and Y. Kim. (2021). NMR Studies of the Ion Channel-Forming Human Amyloid-β with Zinc Ion Concentrations. Membranes (Basel) 11:.
Korte, M. (2019). Neuron.al function of Alzheimer''s protein. Science 363: 123-124.
Kourie, J.I. and A.A. Shorthouse (2000). Properties of cytotoxic peptide-formed ion channels. Am. J. Physiol. Cell Physiol. 278: C1063-C1087.
Liu, T., T. Zhang, M. Nicolas, L. Boussicault, H. Rice, A. Soldano, A. Claeys, I. Petrova, L. Fradkin, B. De Strooper, M.C. Potier, and B.A. Hassan. (2021). The amyloid precursor protein is a conserved Wnt receptor. Elife 10:.
Manville, R.W. and G.W. Abbott. (2021). The Amyloid Precursor Protein C99 Fragment Modulates Voltage-Gated Potassium Channels. Cell Physiol Biochem 55: 157-170.
Matsuzaki, K. (2022). Elucidation of Complex Dynamic Intermolecular Interactions in Membranes. Chem Pharm Bull (Tokyo) 70: 1-9.
Maulik, M., L. Vasan, A. Bose, S. Dutta Chowdhury, N. Sengupta, and J. Das Sarma. (2020). Amyloid-β regulates gap junction protein connexin 43 trafficking in cultured primary astrocytes. J. Biol. Chem. 295: 15097-15111.
Ngo, S.T., P. Derreumaux, and V.V. Vu. (2019). Probable Transmembrane Amyloid α-Helix Bundles Capable of Conducting Ca Ions. J Phys Chem B 123: 2645-2653.
Ngo, S.T., T.H. Nguyen, and V.V. Vu. (2023). Morphology of a Transmembrane Aβ Tetramer via REMD Simulations. J Chem Inf Model 63: 4376-4382.
Prangkio, P., E.C. Yusko, D. Sept, J. Yang, and M. Mayer. (2012). Multivariate Analyses of Amyloid-Beta Oligomer Populations Indicate a Connection between Pore Formation and Cytotoxicity. PLoS One 7: e47261.
Remnestål, J., S. Bergström, J. Olofsson, E. Sjöstedt, M. Uhlén, K. Blennow, H. Zetterberg, A. Zettergren, S. Kern, I. Skoog, P. Nilsson, and A. Månberg. (2021). Association of CSF proteins with tau and amyloid β levels in asymptomatic 70-year-olds. Alzheimers Res Ther 13: 54.
Serra-Batiste, M., M. Ninot-Pedrosa, M. Bayoumi, M. Gairí, G. Maglia, and N. Carulla. (2016). Aβ42 assembles into specific β-barrel pore-forming oligomers in membrane-mimicking environments. Proc. Natl. Acad. Sci. USA 113: 10866-10871.
Steiner, H., M. Than, W. Bode, and C. Haass. (2006). Pore-forming scissors? A first structural glimpse of γ-secretase. Trends Biochem. Sci. 31: 491-493.
Strodel, B., J.W. Lee, C.S. Whittleston, and D.J. Wales. (2010). Transmembrane structures for Alzheimer's Aβ(1-42) oligomers. J. Am. Chem. Soc. 132: 13300-13312.
Vassallo, N. (2025). Poration of mitochondrial membranes by amyloidogenic peptides and other biological toxins. J Neurochem 169: e16213.
Venko, K., M. Novič, V. Stoka, and E. Žerovnik. (2021). Prediction of Transmembrane Regions, Cholesterol, and Ganglioside Binding Sites in Amyloid-Forming Proteins Indicate Potential for Amyloid Pore Formation. Front Mol Neurosci 14: 619496.
Winkler E., Julius A., Steiner H. and Langosch D. (2015). Homodimerization Protects the Amyloid Precursor Protein C99 Fragment from Cleavage by gamma-Secretase. Biochemistry. 54(40):6149-52.
Wong, P.T., J.A. Schauerte, K.C. Wisser, H. Ding, E.L. Lee, D.G. Steel, and A. Gafni. (2009). Amyloid-beta membrane binding and permeabilization are distinct processes influenced separately by membrane charge and fluidity. J. Mol. Biol. 386: 81-96.
Yang, Y., H. Distaffen, S. Jalali, A.J. Nieuwkoop, B.L. Nilsson, and C.L. Dias. (2022). Atomic Insights into Amyloid-Induced Membrane Damage. ACS Chem Neurosci 13: 2766-2777.
Zheng, J., H. Jang, and R. Nussinov. (2008). Beta2-microglobulin amyloid fragment organization and morphology and its comparison to Abeta suggests that amyloid aggregation pathways are sequence specific. Biochemistry 47: 2497-2509.
Zhu, F., W. Wang, F. Zhang, M.K. Dhinakaran, Y. Wang, R. Wang, J. Cheng, M.E. Toimil-Molares, C. Trautmann, and H. Li. (2020). Selective transmembrane transport of Aβ protein regulated by tryptophan enantiomers. Chem Commun (Camb). [Epub: Ahead of Print]